One subsystem of OptFlux repository model iCyj826, a genome-scale metabolic model of an organism that the file does not name: 4 reactions and 6 genes.
The model file names no subsystems; reactions are grouped by the subsystem or pathway that their identifiers have in BiGG, VMH, KEGG or MetaCyc, so a group may be only a fragment of its pathway.

reaction | equation | compartment | EC | gene rule | PMID
alcophosphamide:NAD+ oxidoreductase | NADH + H+ + Aldophosphamide ⇌ NAD + Alcophosphamide | cytosol | 1.1.1.1 | (Cyan7822_1604) and (Cyan7822_3475) | -
2-phenyl-1,3-propanediol monocarbamate:NAD+ oxidoreductase | NAD + 2-Phenyl-1,3-propanediol monocarbamate ⇌ NADH + H+ + 3-Carbamoyl-2-phenylpropionaldehyde | cytosol | 1.1.1.1 | (Cyan7822_1604) and (Cyan7822_3475) | -
4-hydroxy-5-phenyltetrahydro-1,3-oxazin-2-one:NAD+ oxidoreductase | NAD + 4-Hydroxy-5-phenyltetrahydro-1,3-oxazin-2-one ⇌ NADH + H+ + 5-Phenyl-1,3-oxazinane-2,4-dione | cytosol | 1.1.1.1 | (Cyan7822_1604) and (Cyan7822_3475) | -
aldophosphamide:glutathione R-transferase | GSH + Aldophosphamide ⇌ H2O + 4-Glutathionyl cyclophosphamide | cytosol | 2.5.1.18 | (Cyan7822_0556 or Cyan7822_2437) and (Cyan7822_2809) and (Cyan7822_5085) | -

Subsystem: Drug metabolism - cytochrome P450